MNXR155817: Dihydropteroatetransport via protonsymport

Reaction: PMF [side 1] + 7,8-dihydropteroate [side 1] = PMF [side 2] + 7,8-dihydropteroate [side 2]
Mass and charge balanced. Transport between compartments.

The same reaction in each source database:
- BiGG DHPTt (Dihydropteroatetransport via protonsymport): Dihydropteroate [cytosol] + H+ [cytosol] = H+ [extracellular] + Dihydropteroate [extracellular]
